EC 1.14.21.B1: (E,E)-geranyllinalool oxidase (BRENDA)

kcat/KM in Arabidopsis thaliana: 0.05 mM-1 s-1 for (3S)-(E,E)-geranyllinalool (pH not specified in the publication, temperature not specified in the publication) [Lee 2010]; 0.11 mM-1 s-1 for (3S)-(E)-nerolidol (pH not specified in the publication, temperature not specified in the publication) [Lee 2010]

References:
[Lee 2010] Lee, S.; Badieyan, S.; Bevan, D.R.; Herde, M.; Gatz, C.; Tholl, D. Herbivore-induced and floral homoterpene volatiles are biosynthesized by a single P450 enzyme (CYP82G1) in Arabidopsis (2010), Proc. Natl. Acad. Sci. USA, 107, 21205-21210.